Pathway: biotin biosynthesis
Organism: Bacillus cereus (strain G9842)

Class: Cofactor biosynthesis

Member: Putative 8-amino-7-oxononanoate synthase, gene bioF (BCG9842_B1009), UniProt B7IWN1, EC 2.3.1.47
  6-carboxyhexanoyl-[ACP] + L-alanine + H(+) = (8S)-8-amino-7-oxononanoate + holo-[ACP] + CO2 [RHEA:42288]
  Cofactors: pyridoxal 5'-phosphate
  Function: Catalyzes the decarboxylative condensation of pimeloyl-[acyl-carrier protein] and L-alanine to produce 8-amino-7-oxononanoate (AON), [acyl-carrier protein], and carbon dioxide.

Sub-pathway: biotin from 7,8-diaminononanoate
Step 1 of 2: ATP-dependent dethiobiotin synthetase BioD, gene bioD (BCG9842_B1008), UniProt B7IWN2, EC 6.3.3.3
  (7R,8S)-7,8-diammoniononanoate + CO2 + ATP = (4R,5S)-dethiobiotin + ADP + phosphate + 3 H(+) [RHEA:15805]
  Cofactors: Mg(2+)
  Location: Cytoplasm
  Function: Catalyzes a mechanistically unusual reaction, the ATP-dependent insertion of CO2 between the N7 and N8 nitrogen atoms of 7,8-diaminopelargonic acid (DAPA, also called 7,8-diammoniononanoate) to form a ureido ring.
  Evidence for the pathway: by sequence model
Step 2 of 2: Biotin synthase, gene bioB (BCG9842_B1012), UniProt B7IWM8, EC 2.8.1.6
  (4R,5S)-dethiobiotin + (sulfur carrier)-SH + 2 reduced [2Fe-2S]-[ferredoxin] + 2 S-adenosyl-L-methionine = (sulfur carrier)-H + biotin + 2 5'-deoxyadenosine + 2 L-methionine + 2 oxidized [2Fe-2S]-[ferredoxin] [RHEA:22060]
  Cofactors: [4Fe-4S] cluster, [2Fe-2S] cluster
  Evidence for the pathway: by sequence model
